YAP/TAZ‐TEAD signalling axis: A new therapeutic target in malignant pleural mesothelioma
YAP/TAZ‐TEAD signalling axis: A new therapeutic target in malignant pleural mesothelioma. Kostas A. Papavassiliou, et al. J Cell Mol Med. 2024 Apr;28(8):e18330. PMC11010261, F1

Overview of the YAP/TAZ‐TEAD signalling axis. The core component of the Hippo pathway consists of the kinases MST1/2 and LATS1/2, which phosphorylate the YAP/TAZ complex. Once phosphorylated, YAP/TAZ interact with the 14‐3‐3 protein and undergo ubiquitin‐mediated proteasomal degradation. Unphosphorylated YAP/TAZ translocate to the nucleus, bind to TEAD1‐4 transcription factors and regulate the expression of target genes responsible for cell proliferation and inhibition of cell death. Several factors influence the Hippo pathway: (i) KIBRA‐NF2 and TAO activate MST1/2, while DLG5 and STRIPAK inhibit MST1/2. At low intracellular tension, RAP2 potentiates MAP4K, which, in turn, activates LATS1/2. (ii) GPCRs either activate or deactivate the YAP/TAZ complex, depending on the type of the GPCR. (iii) mechanotransduction also regulates YAP/TAZ activity. Integrins are connected to the ILK/FAK/Src pathway and potentiate YAP/TAZ through Rho GTPases and acto‐myosin. Ιnhibitors of the YAP/TAZ‐TEAD signalling cascade which are currently in phase I clinical trials are depicted in rectangulars. DLG5, discs large homologue 5; FAK, focal adhesion kinase; GPCR, G protein‐coupled receptor; ILK, integrin‐linked kinase; KIBRA, kidney and brain protein; LATS1/2, large tumour suppressor kinase 1/2; MAP4K, mitogen‐activated protein kinase kinase kinase kinase; MOB1A/B, MOB kinase activator 1A/1B; MST1/2, STE20‐like protein kinase 1/2; NF2, neurofibromatosis type 2; RAP2, RAS‐related GTPase; STRIPAK, striatin‐interacting phosphatase and kinase complex; TAO, thousand‐and‐one amino acid kinases; TAZ, transcriptional coactivator with PDZ‐binding motif; TEAD, transcriptional enhanced associate domain; YAP, yes‐associated protein. This figure was created based on the tools provided by Biorender.com (https://biorender.com/).

Candidate Homo sapiens genes, from OCR of the figure and alias matching: NF2, DLG5, SAV1, MST1, LATS1, LATS2, ILK, SRC, MOB1A, MOB1B, STRN4, TEAD3, TEAD2, TEAD4, TEAD1, RHO
